SBML model, repository biomodels-net/path2models: Hedgehog signaling pathway

Organism: Homo sapiens
Annotated as: KEGG hsa04340

Model of “Hedgehog signaling pathway” in “Homo sapiens (human)”
The Hedgehog (Hh) family of secreted signaling proteins plays a crucial role in development of diverse animal phyla, from Drosophila to humans, regulating morphogenesis of a variety of tissues and organs. Hh signaling is also involved in control of stem cell proliferation in adult tissues and aberrant activation of the Hh pathway has been linked to multiple types of human cancer. Members of the Hh family bind to patched (ptc), thus releasing smoothened (smo) to transduce a signal. Transcriptional activation occurs through the GLI family of proteins resulting in activation of target genes.
Original Entry
KGML comment: “Creation date: Apr 15, 2009 10:40:51 +0900 (JST)”
KGML version was: 0.71

Compartments: Hedgehog signaling pathway (size 1)

Species
- TGF-beta signaling pathway: symbol qual_TGFbeta_signaling_pathway; KEGG hsa04350; GO:0007179. Original Kegg Entry TGF-beta signaling pathway - Homo sapiens (human)
- Wnt signaling pathway: symbol qual_Wnt_signaling_pathway; KEGG hsa04310; GO:0016055. Original Kegg Entry Wnt signaling pathway - Homo sapiens (human)
- Cholesterol: symbol qual_Cholesterol; KEGG C00187; CHEBI:16113. Original Kegg Entry Cholest-5-en-3beta-ol All given names: Cholesterol Cholest-5-en-3beta-ol Formula: C27H46O
- PTCH: symbol qual_PTCH; KEGG hsa:5727; KEGG hsa:8643; GeneID 5727; GeneID 8643; OMIM:601309; OMIM:603673; Ensembl ENSG00000185920; Ensembl ENSG00000117425. Original Kegg Entry Description for “PTCH1, BCNS, FLJ26746, FLJ42602, HPE7, NBCCS, PTC, PTC1, PTCH, PTCH11”: patched 1 Description for “PTCH2, PTC2”: patched 2
- BMP: symbol qual_BMP; KEGG hsa:353500; KEGG hsa:650; KEGG hsa:652; KEGG hsa:653; KEGG hsa:654; KEGG hsa:655; KEGG hsa:656; GeneID 353500. Original Kegg Entry Description for “BMP8A, FLJ14351, FLJ45264”: bone morphogenetic protein 8a Description for “BMP2, BDA2, BMP2A”: bone morphogenetic protein 2 Description for “BMP4, BMP2B, BMP2B1, MCOPS6, OFC11, ZYME”: bone morphogenetic protein 4 Description for “BMP5, MGC34244”: bone morphogenetic protein 5 Description for “BMP6, VGR, VGR1”: bone morphogenetic protein 6 Description for “BMP7, OP-1”: bone morphogenetic protein 7 Description for “BMP8B, BMP8, MGC131757, OP2”: bone morphogenetic protein 8b
- WNT: symbol qual_WNT; KEGG hsa:51384; KEGG hsa:54361; KEGG hsa:7471; KEGG hsa:7472; KEGG hsa:7473; KEGG hsa:7474; KEGG hsa:7475; KEGG hsa:7476. Original Kegg Entry Description for “WNT16”: wingless-type MMTV integration site family, member 16 Description for “WNT4, SERKAL, WNT-4”: wingless-type MMTV integration site family, member 4 Description for “WNT1, INT1”: wingless-type MMTV integration site family, member 1 Description for “WNT2, INT1L1, IRP”: wingless-type MMTV integration site family member 2 Description for “WNT3, INT4, MGC131950, MGC138321, MGC138323”: wingless-type MMTV integration site family, member 3 Description for “WNT5A, hWNT5A”: wingless-type MMTV integration site family, member 5A Description for “WNT6”: wingless-t
- ZIC2: symbol qual_ZIC2; KEGG hsa:7546; GeneID 7546; OMIM:603073; Ensembl ENSG00000043355; UniProt O95409 ZIC2; hgnc HGNC:12873. Original Kegg Entry Description for “ZIC2, HPE5”: Zic family member 2
- CSNK1: symbol qual_CSNK1; KEGG hsa:122011; KEGG hsa:1452; KEGG hsa:1453; KEGG hsa:1454; KEGG hsa:1455; KEGG hsa:1456; KEGG hsa:53944; GeneID 122011. Original Kegg Entry Description for “CSNK1A1L, CK1, MGC33182”: casein kinase 1, alpha 1-like (EC:2.7.11.1) Description for “CSNK1A1, CK1, HLCDGP1, PRO2975”: casein kinase 1, alpha 1 (EC:2.7.11.1) Description for “CSNK1D, HCKID”: casein kinase 1, delta (EC:2.7.11.1) Description for “CSNK1E, HCKIE, MGC10398”: casein kinase 1, epsilon (EC:2.7.11.1) Description for “CSNK1G2, CK1g2”: casein kinase 1, gamma 2 (EC:2.7.11.1) Description for “CSNK1G3”: casein kinase 1, gamma 3 (EC:2.7.11.1) Description for “CSNK1G1”: casein kinase 1, gamma 1 (EC:2.7.11.1)
- GSK3B: symbol qual_GSK3B; KEGG hsa:2932; GeneID 2932; OMIM:605004; Ensembl ENSG00000082701; UniProt P49841 GSK3B; UniProt Q6FI27; hgnc HGNC:4617; EC 2.7.11.26. Original Kegg Entry Description for “GSK3B”: glycogen synthase kinase 3 beta
- PRK: symbol qual_PRK; KEGG hsa:5566; KEGG hsa:5567; KEGG hsa:5568; KEGG hsa:5613; GeneID 5566; GeneID 5567; GeneID 5568; GeneID 5613. Original Kegg Entry Description for “PRKACA, MGC102831, MGC48865, PKACA”: protein kinase, cAMP-dependent, catalytic, alpha (EC:2.7.11.11) Description for “PRKACB, DKFZp781I2452, MGC41879, MGC9320, PKACB”: protein kinase, cAMP-dependent, catalytic, beta (EC:2.7.11.11) Description for “PRKACG, KAPG, PKACg”: protein kinase, cAMP-dependent, catalytic, gamma (EC:2.7.11.11) Description for “PRKX, PKX1”: protein kinase, X-linked (EC:2.7.11.1)
- BTRC: symbol qual_BTRC; KEGG hsa:23291; KEGG hsa:8945; GeneID 23291; GeneID 8945; OMIM:605651; OMIM:603482; Ensembl ENSG00000072803; Ensembl ENSG00000166167. Original Kegg Entry Description for “FBXW11, BTRC2, BTRCP2, FBW1B, FBXW1B, Fbw11, Hos, KIAA0696”: F-box and WD repeat domain containing 11 Description for “BTRC, BETA-TRCP, FBW1A, FBXW1, FBXW1A, FWD1, MGC4643, bTrCP, bTrCP1, betaTrCP”: beta-transducin repeat containing
- GLI: symbol qual_GLI; KEGG hsa:2735; KEGG hsa:2736; KEGG hsa:2737; GeneID 2735; GeneID 2736; GeneID 2737; OMIM:165220; OMIM:165230. Original Kegg Entry Description for “GLI1, GLI”: GLI family zinc finger 1 Description for “GLI2, HPE9, THP1, THP2”: GLI family zinc finger 2 Description for “GLI3, ACLS, GCPS, GLI3-190, GLI3FL, PAP-A, PAPA, PAPA1, PAPB, PHS, PPDIV”: GLI family zinc finger 3
- SUFU: symbol qual_SUFU; KEGG hsa:51684; GeneID 51684; OMIM:607035; Ensembl ENSG00000107882; UniProt Q9UMX1 SUFU; hgnc HGNC:16466. Original Kegg Entry Description for “SUFU, PRO1280, SUFUH, SUFUXL”: suppressor of fused homolog (Drosophila)
- STK36: symbol qual_STK36; KEGG hsa:27148; GeneID 27148; OMIM:607652; Ensembl ENSG00000163482; UniProt Q9NRP7 STK36; hgnc HGNC:17209; EC 2.7.11.1. Original Kegg Entry Description for “STK36, DKFZp434N0223, FU, KIAA1278”: serine/threonine kinase 36 (EC:2.7.11.1)
- RAB23: symbol qual_RAB23; KEGG hsa:51715; GeneID 51715; OMIM:606144; Ensembl ENSG00000112210; UniProt Q9ULC3 RAB23; hgnc HGNC:14263. Original Kegg Entry Description for “RAB23, DKFZp781H0695, HSPC137, MGC8900”: RAB23, member RAS oncogene family
- LRP2: symbol qual_LRP2; KEGG hsa:4036; GeneID 4036; OMIM:600073; Ensembl ENSG00000081479; UniProt P98164 LRP2; UniProt Q7Z5C0; UniProt Q7Z5C1; hgnc HGNC:6694. Original Kegg Entry Description for “LRP2, DBS, GP330”: low density lipoprotein receptor-related protein 2
- SMO: symbol qual_SMO; KEGG hsa:6608; GeneID 6608; OMIM:601500; Ensembl ENSG00000128602; UniProt Q99835 SMO; UniProt A4D1K5 SMO; hgnc HGNC:11119. Original Kegg Entry Description for “SMO, FZD11, Gx, SMOH”: smoothened, frizzled family receptor
- PTCH1: symbol qual_PTCH1; KEGG hsa:5727; GeneID 5727; OMIM:601309; Ensembl ENSG00000185920; UniProt Q13635 PTCH1; UniProt Q59FG5; hgnc HGNC:9585. Original Kegg Entry Description for “PTCH1, BCNS, FLJ26746, FLJ42602, HPE7, NBCCS, PTC, PTC1, PTCH, PTCH11”: patched 1
- GAS1: symbol qual_GAS1; KEGG hsa:2619; GeneID 2619; OMIM:139185; Ensembl ENSG00000180447; UniProt P54826 GAS1; hgnc HGNC:4165. Original Kegg Entry Description for “GAS1”: growth arrest-specific 1
- HHIP: symbol qual_HHIP; KEGG hsa:64399; GeneID 64399; OMIM:606178; Ensembl ENSG00000164161; UniProt Q96QV1 HHIP; hgnc HGNC:14866. Original Kegg Entry Description for “HHIP, FLJ20992, FLJ90230, HIP”: hedgehog interacting protein
- DHH: symbol qual_DHH; KEGG hsa:3549; KEGG hsa:50846; KEGG hsa:6469; GeneID 3549; GeneID 50846; GeneID 6469; OMIM:600726; OMIM:605423. Original Kegg Entry Description for “IHH, BDA1, HHG2”: Indian hedgehog Description for “DHH, GDXYM, HHG-3, MGC35145, SRXY7”: desert hedgehog Description for “SHH, HHG1, HLP3, HPE3, MCOPCB5, SMMCI, TPT, TPTPS”: sonic hedgehog
- undefined: symbol qual_undefined; KEGG hsa:51684; KEGG hsa:27148. Original Kegg Entry This species is a group, consisting of 2 components: SUFU STK36

Logical rules
- Cholesterol: 
   inputs: DHH (regulates)
- PTCH1: 
   inputs: SMO (regulates)
- PTCH1: 
   inputs: DHH (activates)
- undefined: 
   inputs: SMO (activates)
- DHH: 
   inputs: HHIP (inhibits)
- DHH: 
   inputs: GAS1 (inhibits)
- DHH: 
   inputs: LRP2 (regulates)
- WNT: 
   inputs: GLI (activates)
- BMP: 
   inputs: GLI (activates)
- PTCH: 
   inputs: GLI (activates)
- GLI: 
   inputs: BTRC (inhibits)
- GLI: 
   inputs: PRK (inhibits)
- GLI: 
   inputs: GSK3B (inhibits)
- GLI: 
   inputs: CSNK1 (inhibits)
- SMO: 
   inputs: RAB23 (inhibits)
- GLI: 
   inputs: ZIC2 (regulates)